Organism: not recorded
EC: 2.7.6.1
Copies in the complex: 2

Reactions catalysed:
D-Ribose 5-phosphate + Adenosine triphosphate <=> Phosphoribosyl pyrophosphate + Adenosine monophosphate

Enzyme or complex:  Ribose-phosphate pyrophosphokinase 3 (CG6767, isoform A, Dmel\CG6767, UniProt Q8SYI6)